Organisms with evidence: Streptococcus thermophilus, Homo sapiens, Escherichia coli str. K-12 substr. MG1655, Aspergillus fumigatus Af293, Mycobacterium tuberculosis H37Rv, Bacillus subtilis subsp. subtilis str. 168, Arabidopsis thaliana, Aspergillus nidulans, Thermotoga maritima, Leishmania major, Lathyrus oleraceus, Cucumis melo, Mediterraneibacter gnavus E1, Mus musculus, Staphylococcus aureus, Mycoplasmoides pneumoniae M129, Haloferax volcanii, Saccharomyces cerevisiae
Source: MetaCyc

Steps:
1. UDP-α-D-galactose <=> UDP-α-D-glucose (EC 5.1.3.2)
   enzyme: UDP-glucose-4-epimerase [Streptococcus thermophilus], encoded by galE (P21977)
   enzyme: UDP-galactose 4-epimerase [Homo sapiens], encoded by GALE (Q14376); cofactors: NAD+
   enzyme: UDP-glucose 4-epimerase [Escherichia coli], encoded by galE (b0759); cofactors: NAD+; inhibited by UMP (competitive), UDP-α-D-fucopyranose (competitive), 8-anilinonaphthalenesulfonate (competitive), p-(bromoacetamido)phenyl uridyl pyrophosphate (irreversible), P1-uridyl-P2-phenyl diphosphate (competitive), uridine-5'-diphosphate chloroacetol, uridine-5'-diphosphate bromoacetol, P1-uridyl-P2-methyl diphosphate; located in cytosol
   enzyme: UDP-glucose 4-epimerase [Aspergillus fumigatus], encoded by uge5 (Q4WV46)
   enzyme: UDP-galactose 4-epimerase [Mycobacterium tuberculosis], encoded by galE1 (Rv3634c); cofactors: NAD+; located in cytosol, inner membrane (sensu Actinobacteria)
   enzyme: UDP-galactose 4-epimerase [Bacillus subtilis], encoded by galE (BSU38860)
   enzyme: UDP-D-glucose/UDP-D-galactose 4-epimerase [Arabidopsis thaliana], encoded by UGE1 (At1g12780); cofactors: NAD+; inhibited by NADPH, UDP, UDP-α-D-glucuronate, UDP-L-arabinose, NADH, UDP-N-acetyl-α-D-glucosamine, UDP-α-D-xylose
   enzyme: UDP-galactose 4-epimerase, gene not recorded; cofactors: NAD+; inhibited by NADH (competitive)
   enzyme: UDP-glucose 4-epimerase [Emericella nidulans], encoded by ugeA (C8VAU8); located in cytoplasm
   follows step 2
2. H+ + α-D-galactose 1-phosphate + UTP <=> UDP-α-D-galactose + diphosphate (EC 2.7.7.64, 2.7.7.10)
   enzyme: galactose-1-phosphate uridylyltransferase [Thermotoga maritima], encoded by galT (TM_1191)
   enzyme: UDP-galactose pyrophosphorylase [Leishmania major], encoded by USP (D3G6S4)
   enzyme: UDP-galactose pyrophosphorylase, gene not recorded; inhibited by diphosphate (noncompetitive)
   enzyme: UDP-galactose pyrophosphorylase, gene not recorded
   enzyme: UDP-D-galactose pyrophosphorylase [Arabidopsis thaliana], encoded by AT5G52560 (At5g52560)
   enzyme: UDP-D-galactose pyrophosphorylase [Pisum sativum], encoded by USP (Q5W915)
   enzyme: UDP-galactose/glucose pyrophosphorylase [Cucumis melo], encoded by UGGPase (Q0GZS3)
   follows step 5
3. stachyose + H2O => raffinose + α-D-galactopyranose (EC 3.2.1.22)
   enzyme: alkaline α-galactosidase [Cucumis melo], encoded by aga1 (Q84NI7), aga2 (Q84NI6)
   enzyme: alkaline α- galactosidase, gene not recorded
4. raffinose + H2O => α-D-galactopyranose + sucrose (EC 3.2.1.-)
   enzyme: raffinose galactohydrolase, gene not recorded
   enzyme: raffinose α-galactosidase [Mediterraneibacter gnavus E1], encoded by agaSK (RUGNEv3_61222)
   enzyme: raffinose α-galactosidase [Arabidopsis thaliana], encoded by AT3G57520 (At3g57520); inhibited by α-D-galactopyranose
5. α-D-galactopyranose + ATP <=> H+ + α-D-galactose 1-phosphate + ADP (EC 2.7.1.6)
   enzyme: galactokinase [Thermotoga maritima], encoded by galK (TM_1190)
   enzyme: galactokinase, gene not recorded; activated by Mn2+, Mg2+, Co2+; inhibited by ADP (noncompetitive), Zn2+, Hg2+, Cu2+, α-D-galactose 1-phosphate (competitive)
   enzyme: galactokinase [Homo sapiens], encoded by GALK1 (P51570); located in cytoplasm
   enzyme: galactokinase [Cucumis melo], encoded by GALK (B6V3B9)
   enzyme: galactokinase [Escherichia coli], encoded by galK (b0757); cofactors: Mg2+; activated by 2-mercaptoethanol; located in cytosol
   enzyme: galactokinase [Arabidopsis thaliana], encoded by AGK1 (At3g06580)
   follows step 2
6. UDP-α-D-glucose + α-D-galactose 1-phosphate <=> UDP-α-D-galactose + α-D-glucopyranose 1-phosphate (EC 2.7.7.12)
   enzyme: galactose 1-phosphate uridyl transferase, gene not recorded
   enzyme: galactose-1-phosphate uridylyltransferase [Cucumis melo], encoded by UT (Q19TV7)
   enzyme: galactose-1-phosphate uridylyltransferase [Homo sapiens], encoded by GALT (P07902)
   enzyme: UDP-glucose:α-D-galactose-1-phosphate uridylyltransferase [Escherichia coli], encoded by galT (b0758); cofactors: Fe2+, Zn2+; located in cytosol
7. α-D-glucopyranose 1-phosphate + UTP + H+ <=> UDP-α-D-glucose + diphosphate (EC 2.7.7.64, 2.7.7.9)
   enzyme: UDP-glucose pyrophosphorylase [Mus musculus], encoded by Ugp2 (Q91ZJ5)
   enzyme: UTP—glucose-1-phosphate uridylyltransferase [Escherichia coli], encoded by galU (b1236); cofactors: Mg2+; located in cytosol
   enzyme: UDP-glucose pyrophosphorylase, gene not recorded
   enzyme: UTP-glucose-1-phosphate uridylyltransferase [Bacillus subtilis], encoded by gtaB (BSU35670)
   enzyme: UTP:glucose-1-phosphate uridylyltransferase [Arabidopsis thaliana], encoded by AT5G52560 (At5g52560)
   enzyme: UDP-D-glucose pyrophosphorylase [Pisum sativum], encoded by USP (Q5W915); activated by Mg2+, Mn2+; inhibited by diphosphate
   enzyme: UTP--glucose-1-phosphate uridylyltransferase [Staphylococcus aureus], encoded by gtaB (SAOUHSC_02801)
   enzyme: UDP-glucose pyrophosphorylase [Leishmania major], encoded by USP (D3G6S4)
   enzyme: UDP-glucose pyrophosphorylase [Mycoplasma pneumoniae], encoded by galU (MPN_667)
   enzyme: UDP-glucose pyrophosphorylase [Arabidopsis thaliana], encoded by UGP (At3g03250)
   enzyme: UDP-glucose pyrophosphorylase [Homo sapiens], encoded by UGP2 (Q16851)
   enzyme: UTP--glucose-1-phosphate uridylyltransferase [Haloferax volcanii], encoded by aglF (HVO_1527)
   enzyme: glucose-1-phosphate uridylyltransferase [Arabidopsis thaliana], encoded by AT2G35020.1 (At2g35020)
   enzyme: UDP-glucose pyrophosphorylase [Saccharomyces cerevisiae], encoded by UGP1 (YKL035W); cofactors: Mg2+; inhibited by CDTA
   enzyme: UDP-galactose/glucose pyrophosphorylase [Cucumis melo], encoded by UGGPase (Q0GZS3)
   follows step 1, 5

Genes (28): galE, GALE, uge5, galE1, UGE1, ugeA, galT, USP, AT5G52560, UGGPase, aga1, aga2, agaSK, AT3G57520, galK, GALK1, GALK, AGK1, UT, GALT, Ugp2, galU, gtaB, UGP, UGP2, aglF, AT2G35020.1, UGP1

The pathway described above is: stachyose degradation

Identifier: PWY-6527
Pathway class: Sugar Degradation
Expected taxonomic range: Viridiplantae
